Organism: Homo sapiens
Source: LM22 leukocyte signature matrix

Signature genes expressed highest in this cell type (25):
UBASH3A LEF1 BCL11B FLT3LG TCF7 DSC1 PGGHG IL7R RPL3P7 ANKRD55 EPHA1 MAP4K2 MAP9 SERGEF ZNF204P WNT7A ZNF324 GAL3ST4 LY9 ITK KLF3-AS1 GALR1 VILL BFSP1 GRAP2

Cell type: T cells CD4 naive
